A pathway in Anopheles gambiae.

Steps of the pathway (the order is not curated; it follows the arrows of the diagram):
1. Glycolysis -> Pyruvate (dashed line)
2. Pyruvate -> Acetyl-CoA (promoted by (PDHX, AgaP_AGAP007975 (muc), AgaP_AGAP011629 (LOC1281003)), (AgaP_AGAP003030 (LOC1272922), AgaP_AGAP010421 (Pdhb), PDHA2))
3. Pyruvate -> Oxaloacetate (promoted by AgaP_AGAP004742 (PCB))
4. Oxaloacetate + Acetyl-CoA -> Citrate (promoted by AgaP_AGAP012048 (kdn))
5. Citrate -> Fatty Acid Synthesis (dashed line)
6. Citrate -> Isocitrate (promoted by AgaP_AGAP007852 (LOC1278105))
7. Isocitrate <-> alpha-Ketoglutarate (promoted by (AgaP_AGAP007786 (Idh3b), AgaP_AGAP002192 (Idh3g), AgaP_AGAP002728 (Idh3a), AgaP_AGAP003168 (LOC1273838)))
8. alpha-Ketoglutarate <-> Succinyl-CoA (promoted by (AgaP_AGAP004055 (LOC1270895), AgaP_AGAP011629 (LOC1281003), AgaP_AGAP006366 (LOC1276976)))
9. Succinyl-CoA -> Succinate (promoted by AgaP_AGAP001312 (LOC1281865))
10. Succinate -> Fumarate + Electron Transport Chain (promoted by AgaP_AGAP000618 (SdhD))
11. Fumarate <-> Malate (promoted by AgaP_AGAP001884 (LOC1281238))
12. Malate <-> Oxaloacetate (promoted by AgaP_AGAP001903 (Mdh2))
13. (PDK4, PDK2, PDK1, AgaP_AGAP010276 (Pdk)) -| (AgaP_AGAP003030 (LOC1272922), AgaP_AGAP010421 (Pdhb), PDHA2)
14. (AgaP_AGAP008349 (Pdp), PDP2) -> (AgaP_AGAP003030 (LOC1272922), AgaP_AGAP010421 (Pdhb), PDHA2)
15. Degradation of Fatty Acids Containing an Even Number of Carbons -> Acetyl-CoA (dashed line)
16. Malate <-> Oxaloacetate (promoted by AgaP_AGAP009510 (Mdh1))
17. Malate <-> Malate
18. Oxaloacetate -> Gluconeogenesis (dashed line)
19. Degradation of Fatty Acids Containing an Odd Number of Carbons -> Succinyl-CoA

Gene products (26): PCB, LOC1272922, Pdhb, Idh3b, muc, LOC1281003, SdhA, Mdh1, ScsbetaG, LOC1278105, Pdp, LOC1281865, LOC1270895, Idh3g, LOC1272475, Pdk1, SdhD, SdhB, kdn, ScsbetaA, Idh3a, Pdk, LOC1273838, LOC1276976, LOC1281238, Mdh2

Small molecules: Oxaloacetate, Malate, Isocitrate, Succinate, Pyruvate, Acetyl-CoA, alpha-Ketoglutarate, Citrate, Fumarate, Succinyl-CoA

This is the pathway: TCA cycle
Organism: Anopheles gambiae. WikiPathways WP1227.
This pathway was inferred from Homo sapiens pathway WP78(r28870)] with a 81% conversion rate.
Classified as: classic metabolic pathway; citric acid cycle pathway

The citric acid cycle, also known as the tricarboxylic acid cycle (TCA cycle) or the Krebs cycle, (or rarely, the Szent-Gyorgyi-Krebs cycle) is a series of enzyme-catalysed chemical reactions of central importance in all living cells that use oxygen as part of cellular respiration. In eukaryotes, the citric acid cycle occurs in the matrix of the mitochondrion. The components and reactions of the citric acid cycle were established by seminal work from both Albert Szent-Gyorgyi and Hans Krebs). 
Source: [Wikipedia]((https://en.wikipedia.org/wiki/Citric_acid_cycle))

Diagram labels: Cytosol; Mitochondrion